MNXR100362: Transport of Glycylsarcosine by the apical PEPT1 amino acid transporters across the brush border cells of the enterocytes of the intestine, renal cells and brain.

Reaction: PMF (MNXM01) [side 1] + glycyl-sarcosine (MNXM55458) [side 1] = PMF (MNXM01) [side 2] + glycyl-sarcosine (MNXM55458) [side 2]
Mass and charge balanced. Transport between compartments.
Compounds:
- PMF (MNXM01; mnx:PMF), H, charge 1, SMILES [H+]
- glycyl-sarcosine (MNXM55458; chebi:155838), C5H10N2O3, charge 0, SMILES CN(CC(=O)[O-])C(=O)C[NH3+]

The same reaction in each source database:
- BiGG GLYSARPEPT1tc (Transport of Glycylsarcosine by the apical PEPT1 amino acid transporters across the brush border cells of the enterocytes of the intestine, renal cells and brain.): H+ [cytosol] + Glycylsarcosine [cytosol] = H+ [extracellular] + Glycylsarcosine [extracellular]
- Rhea 64396: glycyl-sarcosine(out) + H(+)(out) = glycyl-sarcosine(in) + H(+)(in)
- VMH GLYSARPEPT1tc: h [extracellular] + Glycylsarcosine [extracellular] => h [cytosol] + Glycylsarcosine [cytosol]
